Organism: Pyrococcus horikoshii (strain ATCC 700860 / DSM 12428 / JCM 9974 / NBRC 100139 / OT-3)

Sub-pathway: S-methyl-5-thio-alpha-D-ribose 1-phosphate from S-methyl-5'-thioadenosine (phosphorylase route)
Step 1 of 1: S-methyl-5'-thioadenosine phosphorylase, gene mtnP (PH0125), UniProt O57865, EC 2.4.2.28
  S-methyl-5'-thioadenosine + phosphate = 5-(methylsulfanyl)-alpha-D-ribose 1-phosphate + adenine [RHEA:11852]
  Evidence for the pathway: by sequence model

Pathway: L-methionine biosynthesis via salvage pathway (amino-acid biosynthesis) in Pyrococcus horikoshii (strain ATCC 700860 / DSM 12428 / JCM 9974 / NBRC 100139 / OT-3).
